# CPT1A
Type: protein
Organism: Homo sapiens
Identifier: P50416
Protein name: Carnitine O-palmitoyltransferase 1, liver isoform

Curated causal relations that act on it:
- PPARA (Peroxisome proliferator-activated receptor alpha) increases the expression of CPT1A by transcriptional regulation (indirect).
  Evidence (PMID 17150915; Homo sapiens, Caki-1 cell): To investigate the intimate function of PPARalpha in the kidney, we analyzed the target gene expression in human metastatic renal cell carcinoma cell line, Caki-1, using small interfering RNA (siRNA) against PPARalpha and real-time RT-PCR methods. We found that some selected genes (long-chain fatty-acid-CoA ligase (FACL1), carnitine palmitoyltransferase 1A (CPT1A), adipose differentiation-related protein (ADRP) and aquaporin 3 (AQP3)) were down-regulated by PPARalpha siRNA.
- malonyl-CoA (small molecule) down-regulates CPT1A by binding.
  Evidence (PMID 17452323; Homo sapiens): Carnitine palmitoyltransferase 1 (CPT1) catalyzes the conversion of palmitoyl-CoA to palmitoylcarnitine in the presence of l-carnitine, thus facilitating the entry of fatty acids to mitochondria, in a process that is physiologically inhibited by malonyl-CoA
- malonyl-CoA (small molecule) down-regulates the activity of CPT1A by binding.
  Evidence (PMID 14517221; Homo sapiens): Carnitine palmitoyltransferase 1A (CPT1A) is the key regulatory enzyme of hepatic long-chain fatty acid beta-oxidation. The first component of this system is CPT1, an integral mitochondrial outer membrane protein, which catalyzes the transfer of long-chain acyl group of the acyl-CoA ester to carnitine. CPT1 is tightly regulated by its physiological inhibitor malonyl-CoA, the first intermediate in fatty acid biosynthesis. Three CPT1 isoforms with various tissue distribution and encoded by distinct genes have been identified (1., 2.): a liver (CPT1A or L-CPT1) (8.), a muscle (CPT1B or M-CPT1) (9.), and a brain isoform (CPT1C).